17beta-Hydroxy-4alpha-methyl-5alpha-androstan-3-one
KEGG compound C15252
Also called: 4,5alpha-Dihydro-4alpha-methyltestosterone

## Properties
Formula: C20H32O2
Exact mass: 304.2402
Mol weight: 304.47

## Cross-references
PubChem: 17396249
ChEBI: 79754
NIKKAJI: J2.792.147G
